BFA1 (SGD:S000003814)
GO-CAM causal activity model. Organism: Saccharomyces cerevisiae S288C.

Annotated activities:
- BFA1 has GDP-dissociation inhibitor activity; input TEM1 [direct assay: PMID 19948498]
- BFA1 acts in negative regulation of exit from mitosis [mutant phenotype: PMID 18667533]
- BFA1 acts in mitotic spindle orientation checkpoint signaling [mutant phenotype: PMID 16039591]
Other statements:
- BFA1 (contributes to GTPase activator activity (input TEM1)) [direct assay: PMID 12048186]
- BFA1 (located in spindle pole body) [direct assay: PMID 10220406]
- BFA1 (part of SIN/MEN two-component GAP complex) [direct assay: PMID 25658911]